# Tricin
KEGG compound C10193
Also called: Tricetin 3',5'-di-methyl ether; 3',5'-O-Dimethyltricetin

Properties
  Formula: C17H14O7
  Exact mass: 330.0740
  Mol weight: 330.29

Reactions
  2 S-Adenosyl-L-methionine + Tricetin <=> 2 S-Adenosyl-L-homocysteine + Tricin (R09611, EC 2.1.1.175)
  S-Adenosyl-L-methionine + 3'-O-Methyltricetin <=> S-Adenosyl-L-homocysteine + Tricin (R09613, EC 2.1.1.169, 2.1.1.175)
  S-Adenosyl-L-methionine + Tricin <=> S-Adenosyl-L-homocysteine + 3',4',5'-O-Trimethyltricetin (R09678, EC 2.1.1.169)

Classification
  Lipids > PK  Polyketides > PK12 Flavonoids > PK1211 Flavones and Flavonols
  Phytochemical compounds > Flavonoids > Flavonoids > Flavones

Cross-references
  CAS: 520-32-1
  PubChem: 12379
  LIPIDMAPS: LMPK12110873
  KNApSAcK: C00013329
  NIKKAJI: J132.014I
